Pathway figure: The ATP-dependent paracrine and autocrine regulation of proton secretion by clear cells (CCs) and principal cells (PCs), respectively
Paper: Role of Pannexin 1, P2X7, and CFTR in ATP Release and Autocrine Signaling by Principal Cells of the Epididymis. Kéliane Brochu, et al. Function (Oxf). 2025;6(2). PMC11980865, F10
Candidate Homo sapiens genes, from OCR of the figure and alias matching: ATP8A2, PANX1, P2RX7, CFTR, P2RX4, DNAH8, SLC9A3, P2RY2, HSPG2, PLCE1, PLCZ1, PLCB1, PLCB2, PLCB3, PLCB4, PLCD1, PLCD3, PLCD4, PLCG1, PLCG2, PRRT2, PRKCA, PRKCB, PRKCD, PRKCE, PRKCG, PRKCH, PRKCI, PRKCQ, PRKCZ, PRKD3

Caption: Proposed model for the ATP-dependent paracrine and autocrine regulation of proton secretion by clear cells (CCs) and principal cells (PCs), respectively. PCs constitutively secrete ATP into the lumen through the concerted interaction between cystic fibrosis transmembrane conductance regulator (CFTR), PANX-1, and pannexin 1 (P2X7). Activation of P2X7 by luminal ATP further activates PANX-1, providing a positive feedback mechanism for ATP release. P2X7 is an ATP-gated receptor that induces the entry of Ca2+ from the luminal space into the cell. P2Y receptors were also identified in PCs. Upon activation with luminal ATP, these GPCR receptors induce the release of calcium from intracellular stores. In vivo luminal perfusion of the cauda epididymis with ATPγS, the nonhydrolyzable form of ATP, induced the internalization of NHE3 from the apical membrane of PCs, showing the autocrine regulation of PCs. In a previous study,22 we showed that PANX-1-dependent ATP secretion by PCs leads to the activation of P2X4 located on the apical membrane of CCs, followed by the apical membrane accumulation of the proton pump V-ATPase. Thus, a complex ATP local signaling pathway exists in the epididymis, for the autocrine and paracrine regulation of luminal acidification in the epididymis. The full arrows indicate the results obtained in the present or previous22,32 studies. The dashed arrows indicate proposed mechanisms of action
